Pathway figure: Antiviral immunity and virus-mediated antagonism in disease vector mosquitoes
Paper: Antiviral immunity and virus-mediated antagonism in disease vector mosquitoes. Glady Hazitha Samuel, et al. Trends Microbiol. ;26(5):447-461. PMC5910197, F2
Candidate Drosophila melanogaster genes, from OCR of the figure and alias matching: imd, Vago, piwi, rt, a10, AGO3, ww

Caption: A) The RNAi pathway has emerged as the major antiviral response in mosquitoes; although, most of the mechanistic details of the pathway are derived from work in D. melanogaster or other model organisms. Recognition of viral dsRNA triggers Dicer-2 to process dsRNA into viral siRNAs which are then loaded into the RISC complex to target cognate viral RNAs for sequence specific degradation. B) Virus-derived piRNAs exhibit hallmarks of a ping-pong-mediated mechanism for biogenesis, but these products have not yet been ascribed any specific role in antiviral immunity. C) There is some evidence to suggest that the evolutionarily conserved Imd, Toll and Jak-STAT pathways contribute to the antiviral response in mosquitoes, possibly in a virus or tissue specific role. A connection between the siRNA and Jak-STAT pathways mediated by Vago, a secreted protein, has been postulated. D) The mosquito has recently been postulated to have adaptive antiviral responses mediated by reverse transcribed viral DNA (vDNA), which has been proposed to enter the piRNA pathway. E) In flies, a mechanism for the production of a non-canonical class of viral siRNAs released from exosome-like vesicles in circulating hemocytes has been described. As yet, it remains unclear if similar mechanisms exist in mosquito vectors.
